Organism: Homo sapiens
Category: Metabolite Pathway / Drug Action

## Steps
1. Transport: Potassium [Cytoplasm] => Potassium [Extracellular Space]; transporter: Nicotinic Acetylcholine Receptor (CHRNB2, CHRNA4), Voltage Gated Potassium Channel (KCND2, KCNIP2)
2. Transport: Sodium [Extracellular Space] => Sodium [Cytoplasm]; transporter: Sodium channel (SCN10A, SCN1B), Nicotinic Acetylcholine Receptor (CHRNB2, CHRNA4)
3. Transport: Calcium [Extracellular Space] => Calcium [Cytoplasm]; transporter: L type Calcium channel (CACNA2D2, CACNB1, CACNA1A), Nicotinic Acetylcholine Receptor (CHRNB2, CHRNA4), Glutamate receptor ionotropic (GRIN3A, GRIN2A, GRIN1)
4. Transport: Norepinephrine => Norepinephrine [Extracellular Space]
5. Transport: Sodium [Extracellular Space] + Norepinephrine [Extracellular Space] => Norepinephrine + Sodium; transporter: Sodium-dependent noradrenaline transporter (SLC6A2)
6. Transport: Serotonin => Serotonin [Extracellular Space]
7. Transport: Sodium [Extracellular Space] + Serotonin [Extracellular Space] => Serotonin + Sodium; transporter: Sodium-dependent serotonin transporter (SLC6A4)
8. Transport: Sodium [Extracellular Space] + Dopamine [Extracellular Space] => Dopamine + Sodium; transporter: Sodium-dependent dopamine transporter (SLC6A3)
9. Transport: Dopamine => Dopamine [Extracellular Space]
10. Adenosine triphosphate [Neuron, Cytoplasm] + Water [Neuron, Cytoplasm] + 3 Sodium [Neuron, Cytoplasm] + 2 Potassium [Neuron, Extracellular Space] => Adenosine diphosphate [Neuron, Cytoplasm] + Phosphate [Neuron, Cytoplasm] + 3 Sodium [Neuron, Extracellular Space] + 2 Potassium [Neuron, Cytoplasm]; catalysed by Sodium/potassium ATPase (ATP1A3, ATP1A2, FXYD2, ATP1B3, ATP1A4, ATP1B2, ATP1B1, ATP1A1) in Cell Membrane; EC 3.6.3.9
11. Pro-opiomelanocortin (POMC) => Beta-endorphin (POMC); catalysed by Neuroendocrine convertase 2 (PCSK2); EC 3.4.21.94
12. Transport: Beta-endorphin (POMC) => Beta-endorphin (POMC) [Extracellular Space]

## Regulation
Activation (+): Norepinephrine activation of Alpha-1A adrenergic receptor; Alpha-1A adrenergic receptor (ADRA1A) [Cell Membrane]; Norepinephrine [Extracellular Space]
Activation (+): Dopamine activation of dopamine receptor; Dopamine [Extracellular Space]; D(1A) dopamine receptor (DRD1) [Cell Membrane]
Activation (+): Mu-type opioid receptor (OPRM1); Levorphanol; Levorphanol activation of Mu-type opioid receptor
Activation (+): Beta-Endorphin activation of Mu-Type Receptor; Beta-endorphin (POMC) [Extracellular Space]; Mu-type opioid receptor (OPRM1) [Cell Membrane]
Activation (+): Serotonin activate of 5-hydroxytryptamine receptor 1A; 5-hydroxytryptamine receptor 1A (HTR1A) [Cell Membrane]; Serotonin [Extracellular Space]

## Linked pathways
Beta-Endorphin activation of Mu-Type Receptor; Serotonin activate of 5-hydroxytryptamine receptor 1A; Norepinephrine activation of Alpha-1A adrenergic receptor; Dopamine activation of dopamine receptor; Levorphanol activation of Mu-type opioid receptor

## Proteins
Sodium/potassium-transporting ATPase subunit alpha-3 (ATP1A3, P13637); Alpha-1A adrenergic receptor (ADRA1A, P35348); Glutamate [NMDA] receptor subunit 3A (GRIN3A, Q8TCU5); Sodium channel subunit beta-1 (SCN1B, Q07699); ATPase, (Na+)/K+ transporting, beta 4 polypeptide (B7ZKV8); Beta-endorphin (POMC, P01203); Sodium channel protein type 10 subunit alpha (SCN10A, Q9Y5Y9); Sodium/potassium-transporting ATPase subunit gamma (FXYD2, P54710); Sodium/potassium-transporting ATPase subunit beta-3 (ATP1B3, P54709); Sodium-dependent noradrenaline transporter (SLC6A2, P23975); Neuroendocrine convertase 2 (PCSK2, P16519); Neuronal acetylcholine receptor subunit alpha-4 (CHRNA4, P43681); Pro-opiomelanocortin (POMC, P01189); D(1A) dopamine receptor (DRD1, P21728); Neuronal acetylcholine receptor subunit beta-2 (CHRNB2, P17787); Sodium-dependent serotonin transporter (SLC6A4, P31645); Sodium/potassium-transporting ATPase subunit beta-1 (ATP1B1, P05026); Sodium/potassium-transporting ATPase subunit beta-2 (ATP1B2, P14415); Sodium/potassium-transporting ATPase subunit alpha-4 (ATP1A4, Q13733); Sodium/potassium-transporting ATPase subunit alpha-1 (ATP1A1, P05023); Voltage-dependent calcium channel subunit alpha-2/delta-2 (CACNA2D2, Q9NY47); Sodium-dependent dopamine transporter (SLC6A3, Q01959); Voltage-dependent P/Q-type calcium channel subunit alpha-1A (CACNA1A, O00555); Mu-type opioid receptor (OPRM1, P35372); Glutamate [NMDA] receptor subunit zeta-1 (GRIN1, Q05586); 5-hydroxytryptamine receptor 1A (HTR1A, P08908); Voltage-dependent L-type calcium channel subunit beta-1 (CACNB1, Q02641); Kv channel-interacting protein 2 (KCNIP2, Q9NS61); Glutamate [NMDA] receptor subunit epsilon-1 (GRIN2A, Q12879); Potassium voltage-gated channel subfamily D member 2 (KCND2, Q9NZV8); Sodium/potassium-transporting ATPase subunit alpha-2 (ATP1A2, P50993)

## Metabolites
Adenosine diphosphate; Adenosine triphosphate; Calcium; Dopamine; Levorphanol; Norepinephrine; Phosphate; Potassium; Serotonin; Sodium; Water

## Description
Levorphanol (also known as Levo-Dromoran) is an opioid medication that can bind to mu-type opioid receptor to activate associated G-protein in the sensory neurons of central nervous system (CNS), which will reduce the level of intracellular cAMP by inhibiting adenylate cyclase. The binding of levorphanol will eventually lead to reduced pain because of decreased nerve conduction and release of neurotransmitter. Therefore, levorphanol can reduce nerve conduction and decrease neurotransmitter release; so that perception of pain signals can be blocked.

## References
PMID 17472497, PMID 21699425, PMID 7905839, PMID 7957926, PMID 7891175, PMID 11176968, PMID 10049321, PMID 8898206, PMID 1385409, PMID 1309651, PMID 7916667, PMID 9880589, PMID 10766861, PMID 10762351, PMID 9839820, PMID 16641997, PMID 21248752, PMID 7851891

Pathway: Levorphanol Action Pathway (SMP0000673, PW000650)